SynGO synapse annotation of Amph
GO-CAM causal activity model. Organism: Mus musculus.
Rationale: Synaptosomes of Amphiphysin knockout mice display reduced recycling of synaptic vesicles (Fig. 4 C,D). Cortical neurons in culture show also defects in synaptic vesicle dynamics as revealed by FM1-43 dye studies. 13/10/2017 Pim - Endocytosis of SVs is measured by quanitfying uptake of FM1-43 upon stimulation of synaptosomes.. Experimental description: "Decreased Synaptic Vesicle Recycling Efficiency and Cognitive Deficits in Amphiphysin 1 Knockout Mice". p. 789 (title)
Gene products: Amph

Annotated activities:
1. activity of Amph [PMID 11879655]
   part of: synaptic vesicle endocytosis (occurs in glutamatergic synapse (part of cerebral cortex)) [PMID 11879655]